Reaction: NADP+ + Ferredoxin-NADP(H) reductase <-> Enzyme-ligand complex (SABIO-RK)

Pisum sativum: enzyme, PETH (P10933). Source: Reduction of the pea ferredoxin-NADP(H) reductase catalytic efficiency by the structuring of a carboxyl-terminal artificial metal binding site (PMID 17105208).
  NADP+ + Ferredoxin-NADP(H) reductase => Enzyme-ligand complex
  Ferredoxin-NADP(H) reductase + NADP+ => Enzyme-ligand complex; inhibited by Zn2+